Fcer1a: innate immunity interactions
Curated in InnateDB. Organism: Mus musculus.

Complex of 3 interactors (physical association; Fcer1a dna). chromatin immunoprecipitation assay, mononuclear cell, bone marrow, PMID 18629488
Elf1 interacts with Fcer1a (physical association; Fcer1a dna). chromatin immunoprecipitation assay, mast cell, bone marrow, PMID 18629488